Organism: Shewanella sp. (strain MR-4)

Sub-pathway: (R)-pantoate from 3-methyl-2-oxobutanoate
Step 1 of 2: 3-methyl-2-oxobutanoate hydroxymethyltransferase, gene panB (Shewmr4_0726), UniProt Q0HMB1, EC 2.1.2.11
  (6R)-5,10-methylene-5,6,7,8-tetrahydrofolate + 3-methyl-2-oxobutanoate + H2O = 2-dehydropantoate + (6S)-5,6,7,8-tetrahydrofolate [RHEA:11824]
  Cofactors: Mg(2+)
  Location: Cytoplasm
  Function: Catalyzes the reversible reaction in which hydroxymethyl group from 5,10-methylenetetrahydrofolate is transferred onto alpha-ketoisovalerate to form ketopantoate.
  Evidence for the pathway: by sequence model

Sub-pathway: (R)-pantothenate from (R)-pantoate and beta-alanine
Step 1 of 1: Pantothenate synthetase, gene panC (Shewmr4_0725), UniProt Q0HMB2, EC 6.3.2.1
  (R)-pantoate + beta-alanine + ATP = (R)-pantothenate + AMP + diphosphate + H(+) [RHEA:10912]
  Location: Cytoplasm
  Evidence for the pathway: by sequence model

Pathway: (R)-pantothenate biosynthesis (cofactor biosynthesis) in Shewanella sp. (strain MR-4).
